SynGO synapse annotation of Ppt1
GO-CAM causal activity model. Organism: Mus musculus.
Rationale: Figure S2a: confocal imaging of immunofluorescence labeling for overexpressed human-PPT1, Synaptophysin (SYP) and MAP2 in mouse primary neuronal culture showed partial co-localization of PPT1 and Synaptophysin. Figure S2b: biochemical fractions prepared from whole brains of wildtype mice (with PPT1-knockouts as control) showed PPT1 was enriched in P2 as compared to whole lysate and present in various synaptic subfractions (e.g. plasma membrane and synaptic vesicle) with strongest enrichment in synaptic cytosol (LS2). Figure 2: mass-spectrometry of synaptosomes prepared from wildtype and PPT1-knockout knockout mice showed a large number of synaptic substrates for PPT1. "We detected PPT1 in all synaptic subcompartments and found high levels of PPT1 enzyme activity in the synaptic cytosol.". Experimental description: Figure S2 legend: "Endogenous PPT1 is present in all synaptic fractions of a subcellular fractionation of whole brains (8 WT and 8 PPT1 KO mice; age = 2 months; run in biological triplicate)" antibody: Rabbit polyclonal anti-PPT1 (used at 1:200 for ICC), GeneTex, Cat #: GTX110677; RRID: AB_1951370 Rabbit polyclonal anti-PPT1 (used at 1:50 for WB), This paper; Thermo Fisher Scientific Life Sciences Solutions, Custom Antibody; Project VH2380
Gene products: Ppt1

Annotated activities:
1. activity of Ppt1 [cell fractionation, cell-based assay, confocal microscopy, immunodetection assay, qualitative western immunoblotting: PMID 35358180]
   occurs in: presynaptic cytosol [PMID 35358180]